SNARE complex (VAMP2, SNAP25, STX1a, CPLX1, CPLX3)

Organism: Homo sapiens

Subunits
Complexin-1 (CPLX1, UniProt O14810). Positively regulates a late step in synaptic vesicle exocytosis. Organizes the SNAREs into a cross-linked zigzag topology that, when interposed between the vesicle and plasma membranes, is incompatible with fusion, thereby preventing SNAREs from releasing neurotransmitters until an action potential arrives at the synapse. Also involved in glucose-induced secretion of insulin by pancreatic beta-cells (By similarity).
Complexin-3 (CPLX3, UniProt Q8WVH0). Positively regulates a late step in synaptic vesicle exocytosis.
Synaptosomal-associated protein 25 (SNAP25, UniProt P60880). t-SNARE involved in the molecular regulation of neurotransmitter release. May play an important role in the synaptic function of specific neuronal systems. Associates with proteins involved in vesicle docking and membrane fusion. Regulates plasma membrane recycling through its interaction with CENPF
Syntaxin-1A (STX1A, UniProt Q16623). Potentially involved in docking of synaptic vesicles at presynaptic active zones. May play a critical role in neurotransmitter exocytosis. May mediate Ca(2+)-regulation of exocytosis acrosomal reaction in sperm.
Vesicle-associated membrane protein 2 (VAMP2, UniProt P63027). Involved in the targeting and/or fusion of transport vesicles to their target membrane.